Tfap2b (MGI:MGI:104672)
Organism: Mus musculus
Type: Gene Ontology causal activity model

Annotated activities:
- Tfap2b has DNA-binding transcription activator activity, RNA polymerase II-specific [direct assay: PMID 7555706]
- Tfap2b acts causally upstream of or within positive regulation of transcription by RNA polymerase II [direct assay: PMID 11694877, PMID 7555706]
- Tfap2b acts causally upstream of or within sympathetic nervous system development (results in development of dorsal root ganglion) [genetic interaction: PMID 21539825]
- Tfap2b acts causally upstream of or within negative regulation of neuron apoptotic process (occurs in tail neural crest) [genetic interaction: PMID 21539825]
- Tfap2b acts causally upstream of or within kidney development [mutant phenotype: PMID 9271117]
- Tfap2b has protein binding; input Tfap2e [physical interaction: PMID 14572467]
- Tfap2b has protein binding [physical interaction: PMID 11694877]